Reaction: CMP + GD3 (homo sapiens) = CMP-N-acetyl-beta-neuraminate + Ganglioside GM3 (homo sapiens)
Not balanced or not checked.
Compounds:
- CMP (MNXM1103302; chebi:60377), C9H12N3O8P, charge -2, SMILES NC1=NC(=O)N([C@@H]2O[C@H](COP(=O)([O-])[O-])[C@@H](O)[C@H]2O)C=C1
- GD3 (homo sapiens) (MNXM6274; biggM:gd3_hs), C53H88N3O29*, charge -2, SMILES [*]C(=O)N[C@@H](CO[C@@H]1O[C@H](CO)[C@@H](O[C@@H]2O[C@H](CO)[C@H](O)[C@H](O[C@]3(C(=O)[O-])C[C@H](O)[C@@H](NC(C)=O)C([C@H](O)[C@@H](CO)O[C@]4(C(=O)[O-])C[C@H](O)[C@@H](NC(C)=O)C([C@H](O)[C@H](O)CO)O4)O3)[C@H]2O)[C@H](O)[C@H]1O)[C@H](O)/C=C/CCCCCCCCCCCCC
- CMP-N-acetyl-beta-neuraminate (MNXM1103953; chebi:57812), C20H29N4O16P, charge -2, SMILES CC(=O)N[C@H]1[C@H]([C@H](O)[C@H](O)CO)O[C@](OP(=O)([O-])OC[C@H]2O[C@@H](N3C=CC(N)=NC3=O)[C@H](O)[C@@H]2O)(C(=O)[O-])C[C@@H]1O
- Ganglioside GM3 (homo sapiens) (MNXM8636; biggM:gm3_hs), C42H72N2O21*, charge -1, SMILES [*]C(=O)N[C@@H](CO[C@@H]1O[C@H](CO)[C@@H](O[C@@H]2O[C@H](CO)[C@H](O)[C@H](O[C@]3(C(=O)[O-])C[C@H](O)[C@@H](NC(C)=O)C([C@H](O)[C@H](O)CO)O3)[C@H]2O)[C@H](O)[C@H]1O)[C@H](O)/C=C/CCCCCCCCCCCCC

The same reaction in each source database:
- BiGG: CMP C9H12N3O8P + H+ + GD3 (homo sapiens) = CMP-N-acetylneuraminate + Ganglioside GM3 (homo sapiens)
- BiGG: H+ + CMP C9H12N3O8P + GD3 (homo sapiens) = CMP-N-acetylneuraminate + Ganglioside GM3 (homo sapiens)
- BiGG: CMP C9H12N3O8P + H+ + GD3 (homo sapiens) = Ganglioside GM3 (homo sapiens) + CMP-N-acetylneuraminate

Names: Alpha-N-Acetylneuraminate Alpha-2, 8-Sialyltransferase; Beta-galactoside alpha-2,3-sialyltransferase

Source identifiers: BiGG HMR_0841, BiGG ST8SIA12, BiGG ST8SIA13e
MetaNetX MNXR104578
